Pathway figure: NHERF1 inhibition of PTH-stimulated ERK1/2 activity
Paper: Na/H Exchange Regulatory Factor 1, a Novel AKT-associating Protein, Regulates Extracellular Signal-regulated Kinase Signaling through a B-Raf–Mediated Pathway. Bin Wang, et al. Mol Biol Cell. 2008 Apr;19(4):1637-1645. PMC2291404, Figure 7
Possible Homo sapiens genes, matched automatically to the figure's text: YWHAQ, PRKAR2A, PRKAR2B, PRKAR1A, AKT2, AKT3, PRKAR1B, PRKACG, AKT1, PRKACA, PRKACB, BRAF

Caption: Model of NHERF1 inhibition of PTH-stimulated ERK1/2 activity. PTH binding PTH1R activates adenylyl cyclase and PKA. B-Raf phosphorylated by PKA binds to 14-3-3, thereby activating B-Raf. The activated B-Raf subsequently phosphorylates its substrate MEK1/2 and stimulates ERK1/2 activation. Akt phosphorylates B-Raf in its regulatory domain and decreases B-Raf activation. Higher concentration of PTH stimulates AKT activity, which negatively regulates ERK1/2 activity. The magnitude of PTH-stimulated ERK1/2 phosphorylation is determined by both PKA and AKT activation. In the presence of NHERF1, both B-Raf phosphorylation at position of Ser728 and the association of 14- 3-3 with B-Raf are inhibited. NHERF1 also increases the AKT activity and negatively regulates ERK1/2 activation, thereby inhibiting ERK1/2 phosphorylation.
